MNXR185236: reaction in the MetaNetX namespace

Reaction: L-alanyl-alanyl-carrier-protein (MNXM1091465) + diphosphate (MNXM11) + AMP (MNXM728294) = L-alanine (MNXM1105732) + ATP (MNXM3) + ACP (MNXM740696)
Not balanced or not checked.
Compounds:
- L-alanyl-alanyl-carrier-protein (MNXM1091465; seedM:cpd37096), C17H32N4O9PS*2, charge 1, SMILES [*][NH2+][C@@H](COP(=O)([O-])OCC(C)(C)[C@@H](O)C(=O)NCCC(=O)NCCSC(=O)[C@H](C)[NH3+])C([*])=O
- diphosphate (MNXM11; chebi:33019), HO7P2, charge -3, SMILES [H]OP(=O)([O-])OP(=O)([O-])[O-]
- AMP (MNXM728294; chebi:456215), C10H12N5O7P, charge -2, SMILES NC1=NC=NC2=C1N=CN2[C@@H]1O[C@H](COP(=O)([O-])[O-])[C@@H](O)[C@H]1O
- L-alanine (MNXM1105732; chebi:57972), C3H7NO2, charge 0, SMILES C[C@H]([NH3+])C(=O)[O-]
- ATP (MNXM3; chebi:30616), C10H12N5O13P3, charge -4, SMILES NC1=NC=NC2=C1N=CN2[C@@H]1O[C@H](COP(=O)([O-])OP(=O)([O-])OP(=O)([O-])[O-])[C@@H](O)[C@H]1O
- ACP (MNXM740696; seedM:cpd11493)
EC numbers: 6.2.1.ag

The same reaction in each source database:
- ModelSEED rxn43564: ATP + L-Alanine + ACP = PPi + AMP + L-alanyl-alanyl-carrier-protein
